Complex: Profilin 2 complex
Species: Mus musculus
Database: CORUM
Functions: protein complex assembly; endocytosis; actin cytoskeleton organization
Cell line: brain
Purification: mass spectrometry studies of complexes; affinity chromatography technologies
Reference: PMID 9463375

Subunits (9):
- Actb (actin, beta): Actin, cytoplasmic 1
- Cyfip1 (cytoplasmic FMR1 interacting protein 1): Cytoplasmic FMR1-interacting protein 1 
- Dnm1 (dynamin 1): Dynamin-1
- Hspa8 (heat shock protein family A (Hsp70) member 8): Heat shock cognate 71 kDa protein
- Nckap1 (NCK-associated protein 1): Nck-associated protein 1 
- Pfn2 (profilin 2): Profilin-2
- Rock2 (Rho-associated coiled-coil containing protein kinase 2): Rho-associated protein kinase 2 
- Syn1 (synapsin I): Synapsin-1
- Syn2 (synapsin II): Synapsin-2
